Reaction: CMP (MNXM1103302) + 1-Phosphatidyl-myo-inositol (MNXM730340) = myo-inositol (MNXM1105941) + CDP-diacylglycerol (MNXM732256)
Not balanced or not checked.
Compounds:
- CMP (MNXM1103302; chebi:60377), C9H12N3O8P, charge -2, SMILES NC1=NC(=O)N([C@@H]2O[C@H](COP(=O)([O-])[O-])[C@@H](O)[C@H]2O)C=C1
- 1-Phosphatidyl-myo-inositol (MNXM730340; seedM:cpd11822)
- myo-inositol (MNXM1105941; chebi:17268), C6H12O6, charge 0, SMILES O[C@H]1[C@H](O)[C@@H](O)[C@H](O)[C@@H](O)[C@H]1O
- CDP-diacylglycerol (MNXM732256; seedM:cpd11427), C14H17N3O15P2*2, charge -2, SMILES [*]C(=O)OC[C@H](COP(=O)([O-])OP(=O)([O-])OC[C@H]1O[C@@H](N2C=CC(N)=NC2=O)[C@H](O)[C@@H]1O)OC([*])=O

The same reaction in each source database:
- ModelSEED: L-Inositol + CDP-diacylglycerol = CMP + H+ + 1-Phosphatidyl-myo-inositol

Names: CDP-diacylglycerol:myo-inositol 3-phosphatidyltransferase; CDPdiacylglycerol:myo-inositol 3-phosphatidyltransferase; R01802; CDP-diacylglycerol--inositol 3-phosphatidyltransferase
EC numbers: 2.7.8.11 (CDP-diacylglycerol--inositol 3-phosphatidyltransferase)
Source identifiers: ModelSEED rxn06046
MetaNetX MNXR153160
